Curated chemical-gene interactions, Comparative Toxicogenomics Database
Organism: Bos taurus

Interactions in context:
- SOD1 protein affects the susceptibility to the compound (PMID 6333936)

Compound: Phenobarbital (MeSH D010634)
